Text mining of the figure suggests these Homo sapiens genes: CD44, TM4SF4, SRC, STAT3, GSK3B, CTNNB1

Caption: . Schematic model illustrating TM4SF4-triggered persistent EMT-associated CSC-like characteristics by a positive feedback autocrine loop between JAK2 (or FAK)/STAT3 and osteopontin.
Paper: Osteopontin production by TM4SF4 signaling drives a positive feedback autocrine loop with the STAT3 pathway to maintain cancer stem cell-like properties in lung cancer cells. Soo Im Choi, et al. Oncotarget. 2017 Nov 24;8(60):101284-101297. PMC5731874, Figure 6
Pathway figure: Osteopontin production by TM4SF4 signaling drives a positive feedback autocrine loop with the STAT3 pathway to maintain cancer stem cell-like properties in lung cancer cells
